Data on one enzyme class from the literature (BRENDA) (part 2 of 9)
Substrates and products in Homo sapiens: ATP + beta-catenin -> ADP + beta-catenin phosphate [Kang 2009, Song 2009]; ATP + cAMP response element-binding protein -> ADP + phosphorylated cAMP response element-binding protein [Koh 2009]; ATP + heat shock factor-1 -> ADP + phosphorylated heat shock factor-1 [Koh 2009]; ATP + Jun -> ADP + phosphorylated Jun [Koh 2009]; ATP + Myc -> ADP + phosphorylated Myc [Koh 2009]; ATP + coronavirus nucleocapsid protein -> ADP + phosphorylated coronavirus nucleocapsid protein (phosphorylation sites are at Ser177, Ser181, Ser184, Ser185, Ser187, Ser189, Ser191, Ser203, and Ser207) [Wu 2009]; ATP + JHMV-N protein -> ADP + phosphorylated JHMV-N protein (phosphorylation sites are at Ser197, Ser201, Ser-205, and Ser-209) [Wu 2009]; ATP + KRREILSRRPpSYR -> ADP + ? (KRREILSRRPpSYR is selectively phosphorylated by GSK-3 and therefore acts as a competitive inhibitor of other GSK-3 substrates) [LaPointe 2009]; ATP + p53 -> ADP + p53 phosphate [Miura 2009b]; ATP + cyclin D1 -> ADP + phosphorylated cyclin D1 [Takahashi-Yanaga 2009]; ATP + protein tau -> ADP + protein tau phosphate (in vitro, GSK-3beta phosphorylates protein tau at 14 sites, all tau protein isoforms are phosphorylated by GSK-3beta which changes filament polymerization levels and filament morphology) [Voss 2009]; ATP + eIF2B peptide -> ADP + phosphorylated eIF2B peptide [Manceur 2009]; development and evaluation of a capillary electrophoresis-based method for in vitro determination of protein tau phosphorylation by GSK3beta. When the GSK3beta-dependent phosphorylation reaction is carried out in the presence of heparin or heparan sulfate, an increase in the maximum phosphorylation levels is clearly observed, suggesting the appearance of new phosphorylatable sites on protein tau generated by the presence of sulfated polysaccharides [Nehme 2015]; recombinant splicing variant GSK-3beta2 has lower phosphorylation activity to tau than splicing variant GSK-3beta1 in vitro, although the phosphorylation activities of the two variants to a synthetic peptide substrate pGS-2 are comparable [Saeki 2011]; ATP + CEP164 -> ADP + phospho-CEP164 [Liao 2015]; ATP + CEP97 -> ADP + phospho-CEP97 [Liao 2015]; ATP + TDP-43 -> ADP + phospho-TDP-43 [Liao 2015]; the enzyme performs autophosphorylation [Liao 2015]; ATP + [tau-protein] phosphorylation at Ser422, no phosphorylation at Ser231; products: ADP + O-phospho-[tau-protein] [Lund 2012]; ATP + [tau-protein] -> ADP + O-phospho-[tau-protein] (the enzyme phosphorylates in tau residues S46, T50, S69, and T71 at the N-terminus, residues T149, T153, T175, T181, S184, S195, S198, S199, S202, T205, S210, T212, S214, T217, T220, T231, S235, S237, S241, and T245 in the central, proline-rich domain, residues S258 and S262 in the repeat domain R1 domain, residues S285, S289, and S324 in the repeat domain R2 domain, and residues S352, S356, T373, S396, S400, S404, S409, and S413 in the repeat domain R4 domain, there are no phosphorylation sites of GSK-3 in the repeat domain R3 domain, overview) [Hanger 2011]
Substrates and products in Homo sapiens: tau possesses 80 phosphorylatable serine and threonine residues [Hanger 2011]; GSK-3alpha-specific requirement for priming of tau protein [Buescher 2010]; ATP + [tau-protein] -> ADP + O-phospho-[tau-protein] (the enzyme is a serine/threonine protein kinase) [Ranganadha Reddy 2014]; ATP + [tau-protein] -> ADP + O-phospho-[tau-protein] (phosphorylation level of tau at Thr205, Thr231, Ser396 and tau-1 sites) [Jiang 2015]; amyloid beta induces collapsin response mediator protein-2 phosphorylation at threonine 514 in a tau-tubulin kinase 1-dependent manner, and tau-tubulin kinase 1 enhances amyloid beta-induced collapsin response mediator protein-2 phosphorylation in Rho kinase-dependent manner in vitro [Ikezu 2020]; ATP + HLSNVSSTGSIDMVDSPQLATLADEVSASLAK -> ADP + HLSNVSSTGSIDMVDpSPQLATLADEVSASLAK [Bao 2021]; ATP + tau-protein -> ADP + O-phospho-tau-protein [Bao 2021]; ATP + tau-protein isoform TTBK1 is the isoform responsible for tau phosphorylation at epitopes enriched in tauopathies such as serine 422; products: ADP + O-phospho-tau-protein [Bao 2021]; isoform TTBK1 is autophosphorylated; products: ? isoform TTBK1 is autophosphorylated Mus musculus [Bao 2021]; isoform TTBK2 is autophosphorylated Mus musculus ? isoform TTBK2 is autophosphorylated; products: (not stated) [Bao 2021]; no activity with Rab8a [Bernatik 2020]
Cofactors in Homo sapiens: ATP (binding site structure) [Aoki 2004]; ATP [Cho 2003, Hamdane 2003, Hernandez 2004, Cho 2004, Stoothoff 2005, Zhang 2006, Ma 2006, Lambourne 2005, Chun 2004, Hanger 2007, Lebouvier 2008, Yamauchi 2010, Boom 2009, Kang 2009, Saitoh 2009, Ye 2009, Song 2009, Koh 2009, Gimenez-Cassina 2009, Wu 2009, Dobocan 2009, Chan 2009, van Eersel 2009, Castano 2010, LaPointe 2009]; ATP [Miura 2009b, Osakada 2009, Takahashi-Yanaga 2009, Jahnke 2009, Voss 2009, Manceur 2009, Greco 2009, Santo 2010, Thompson 2009, Nehme 2015, Ye 2013, Saeki 2011, Liao 2015, Lund 2012, Xu 2010, Hanger 2011, Kumar Dasappa 2013, Buescher 2010, Soutar 2010, Ranganadha Reddy 2014, Jiang 2015]; ATP (the ATP binding site of GSK3beta sits in the hydrophobic pocket between the two lobes, enclosed by a glycine rich loop (residues 60-70) and a hinge region (residues 134-139) while the substrate binding domain is within the C-terminal region) [Soutar 2010]
Metals and ions in Homo sapiens: Mg2+ (binding site structure) [Aoki 2004]; Mg2+ [Cho 2003, Hamdane 2003, Hernandez 2004, Cho 2004, Stoothoff 2005, Zhang 2006, Ma 2006, Lambourne 2005, Chun 2004, Hanger 2007, Sato 2006]; Mn2+ [Chun 2004, Sato 2006]; not activated by K+, Ca2+ or Zn2+ [Sato 2006]; Zn2+ (high zinc concentrations (0.1-0.5 mM) increase glycogen synthase kinase-3beta phosphorylation on tyrosine 216, a phosphorylation associated with increased activity of this tau kinase, whereas the phosphorylation of GSK-3alpha at Y279 and the level of total GSK-3beta are not affected) [Boom 2009]; Mg2+ (required) [Nehme 2015, Ye 2013, Saeki 2011, Liao 2015, Xu 2010, Hanger 2011, Kumar Dasappa 2013, Buescher 2010, Soutar 2010, Ranganadha Reddy 2014, Jiang 2015]; Mg2+ required [Lund 2012, Bao 2021]
Activators (+) in Homo sapiens: heparin [Song 1995]; activation loop structure [Aoki 2004]; p25 (inducible cytotoxic expression factor required for Cdk5 activity, formation of a complex with Cdk5, p25 overexpression increases tau phosphorylation rate) [Hamdane 2003]; FRAT-2 (i.e. frequently rearranged in advanced T-cell lymphoma protein 2, activates phosphorylation of primed sites of tau protein about 8fold, no effect on unprimed site phosphorylation) [Stoothoff 2005]; cAMP (required for PKA activation) [Zhang 2006]; forskolin (forskolin specifically induces tau hyperphosphorylation by PKA at Ser214 resulting in increased phosphorylation at Ser199, Ser22, Ser396, and Ser404 in N2a/tau441 cells, forskolin has no effect on GSK-3) [Zhang 2006]; mechanism transitory activation of tau phosphorylation by PKA in Alzheimer's disease, effects of durative incubation with activators, overview [Zhang 2006]; soluble beta-amyloid oligomers (activate GSK-3beta mediated tau phosphorylation and increase toxicity, reduced content of soluble, not insoluble, amyloid oligomers reduces the tau phosphorylation activity, specific antibodies can inhibit the activation, overview) [Ma 2006]; protein 14-3-3 (protein 14-3-3 facilitates tau phosphorylation by SGK1 and regulates its subcellular localization) [Chun 2004]; L-Dopa (activates GSK-3beta at high dose) [Koh 2009]; activation of GSK-3beta is absolutely dependent on the presence of alpha-synuclein [Koh 2009]; AT7519 (0.0005 mM AT7519 inhibits glycogen synthase kinase 3beta phosphorylation, AT7519 dephosphorylates GSK-3beta independent of inhibition of transcription) [Santo 2010]; heparansulfate (heparin is more effective than heparan sulfate at lower concentrations in inducing the hyperphosphorylation of tau by GSK3beta) [Nehme 2015]; heparin (heparin is more effective than heparan sulfate at lower concentrations in inducing the hyperphosphorylation of tau by GSK3beta) [Nehme 2015]; when the GSK3beta-dependent phosphorylation reaction is carried out in the presence of heparin or heparan sulfate, an increase in the maximum phosphorylation levels is clearly observed, suggesting the appearance of new phosphorylatable sites on protein tau generated by the presence of sulfated polysaccharides [Nehme 2015]; 14-3-3 (protein 14-3-3 recognises GSK-3 phosphorylated at Ser9, and the association of tau with this complex is believed to regulate its phosphorylation by GSK-3, since in human embryonic kidney cells, tau phosphorylation by GSK-3 is suppressed in the absence of 14-3-3, but GSK-3 is active and phosphorylates tau if 14-3-3 is present) [Hanger 2011]
Activators (+) in Homo sapiens: AMP (AMP binding induces a conformational change in the ? -subunit activation loop of the kinase that allows phosphorylation of the activating residue Thr172 by AMPK upstream kinases) [Kumar Dasappa 2013]
Inhibitors (-) in Homo sapiens: AMP-PNP (ATP analogue adenosine 5'-(beta,gamma-imino)triphosphate) [Aoki 2004]; phosphorylation of GSK3beta at S9 inhibits the enzyme [Cho 2003, Cho 2004, Stoothoff 2005]; LiCl (slight inhibition of T231 phosphorylation by p25-Cdk5 kinase complex) [Hamdane 2003]; no inhibition of the p25-Cdk5 kinase complex by PD98059 and SB203580 [Hamdane 2003]; roscovitine (complete inhibition of T231 phosphorylation by 25-Cdk5 kinase complex) [Hamdane 2003]; lithium (after inhibition of GSK-3 in cortical neurons, the splicing factor SC35 is nuclearly redistributed and enriched in nuclear speckles and colocalizes with the kinase) [Hernandez 2004]; enzastaurin activation-related phosphorylation of Y216/Y276 is dramatically decreased following exposure to enzastaurin whereas the inhibitory phosphorylation of S21 is significantly up-regulated in glioma cells. GSK3 inhibition results in glioma cell death and reduced tumorigenicity [Kotliarova 2008]; inhibition of GSK3 activity results in c-MYC activation, leading to the induction of Bax, Bim, DR4/DR5, and tumor necrosis factor-related apoptosis-inducing ligand expression and subsequent cytotoxicity. inhibition of GSK3 activity causes a dramatic decrease in intracellular nuclear factor-kappaB activity. Inhibition of GSK3 activity results in c-MYC-dependent glioma cell death through multiple mechanisms, all of which converge on the apoptotic pathways [Kotliarova 2008]; (2'Z,3'E)-6-bromoindirubin-3'-oxime [Yamauchi 2010, Manceur 2009]; SB-216763 (specific inhibitor of GSK-3beta) [Boom 2009]; KRM-189 (74% inhibition at 0.01 mM, competes with ATP for GSK-3beta, leading to decreased Vmax and constant Km with increasing concentrations of ATP) [Kang 2009]; KRM-191 (84% inhibition at 0.01 mM, competes with ATP for GSK-3beta, leading to decreased Vmax and constant Km with increasing concentrations of ATP) [Kang 2009]; KRM-192 (75% inhibition at 0.01 mM) [Kang 2009]; KRM-195 (80% inhibition at 0.01 mM) [Kang 2009]; KRM-296 (65% inhibition at 0.01 mM) [Kang 2009]; KRM-7777 (65% inhibition at 0.01 mM) [Kang 2009]; LiCl (71% inhibition at 0.01 mM) [Kang 2009]; 1-(4-methoxyphenyl)-6-(5-[[3-(trifluoromethyl)benzyl]sulfanyl]-1,3,4-oxadiazol-2-yl)-1H-benzimidazole [Saitoh 2009]; 1-(4-methoxyphenyl)-6-(5-[[4-methoxy-3-(trifluoromethyl)benzyl]sulfanyl]-1,3,4-oxadiazol-2-yl)-1H-benzimidazole [Saitoh 2009]; 1-methyl-6-(5-[[3-(trifluoromethyl)benzyl]sulfanyl]-1,3,4-oxadiazol-2-yl)-1H-benzimidazole [Saitoh 2009]; 2-(1,3-benzodioxol-5-yl)-5-[(3-fluoro-4-methoxybenzyl)sulfanyl]-1,3,4-oxadiazole [Saitoh 2009]
Inhibitors (-) in Homo sapiens: 2-(1-benzofuran-5-yl)-5-[[4-methoxy-3-(trifluoromethyl)benzyl]sulfanyl]-1,3,4-oxadiazole [Saitoh 2009]; 2-(2,3-dihydro-1-benzofuran-5-yl)-5-[(3-fluoro-4-methoxybenzyl)sulfanyl]-1,3,4-oxadiazole [Saitoh 2009]; 2-(2,3-dihydro-1-benzofuran-5-yl)-5-[(3-fluorobenzyl)sulfanyl]-1,3,4-oxadiazole [Saitoh 2009]; 2-(2,3-dihydro-1-benzofuran-5-yl)-5-[(4-methoxybenzyl)sulfanyl]-1,3,4-oxadiazole [Saitoh 2009]; 2-(2,3-dihydro-1-benzofuran-5-yl)-5-[2-(3-fluorophenyl)ethyl]-1,3,4-oxadiazole [Saitoh 2009]; 2-(2,3-dihydro-1-benzofuran-5-yl)-5-[[(3-fluorophenyl)sulfanyl]methyl]-1,3,4-oxadiazole [Saitoh 2009]; 2-(2,3-dihydro-1-benzofuran-5-yl)-5-[[3-(trifluoromethyl)benzyl]sulfanyl]-1,3,4-oxadiazole [Saitoh 2009]; 2-(2,3-dihydro-1-benzofuran-5-yl)-5-[[4-methoxy-3-(trifluoromethyl)benzyl]sulfanyl]-1,3,4-oxadiazole [Saitoh 2009]; 2-(benzylsulfanyl)-5-(2,3-dihydro-1-benzofuran-5-yl)-1,3,4-oxadiazole [Saitoh 2009]; 2-[(2-chlorobenzyl)sulfanyl]-5-(2,3-dihydro-1-benzofuran-5-yl)-1,3,4-oxadiazole [Saitoh 2009]; 2-[(3-chloro-4-methoxybenzyl)sulfanyl]-5-(2,3-dihydro-1-benzofuran-5-yl)-1,3,4-oxadiazole [Saitoh 2009]; 2-[(3-chlorobenzyl)sulfanyl]-5-(2,3-dihydro-1-benzofuran-5-yl)-1,3,4-oxadiazole [Saitoh 2009]; 2-[(4-chlorobenzyl)sulfanyl]-5-(2,3-dihydro-1-benzofuran-5-yl)-1,3,4-oxadiazole [Saitoh 2009]; 2-[3-(4-methoxyphenyl)-1-benzofuran-5-yl]-5-[[3-(trifluoromethyl)benzyl]sulfanyl]-1,3,4-oxadiazole [Saitoh 2009]; 2-[3-(4-methoxyphenyl)-1-benzofuran-5-yl]-5-[[4-methoxy-3-(trifluoromethyl)benzyl]sulfanyl]-1,3,4-oxadiazole [Saitoh 2009]; 3-([[5-(2,3-dihydro-1-benzofuran-5-yl)-1,3,4-oxadiazol-2-yl]sulfanyl]methyl)benzo-nitrile [Saitoh 2009]; 3-[([5-[1-(4-methoxyphenyl)-1H-benzimidazol-6-yl]-1,3,4-oxadiazol-2-yl]sulfanyl)methyl]benzonitrile [Saitoh 2009]; 3-[([5-[3-(4-methoxyphenyl)-1-benzofuran-5-yl]-1,3,4-oxadiazol-2-yl]sulfanyl)methyl]benzonitrile [Saitoh 2009]; 5-(2,3-dihydro-1-benzofuran-5-yl)-N-(3-fluorobenzyl)-1,3,4-oxadiazol-2-amine [Saitoh 2009]; 5-(5-[[4-methoxy-3-(trifluoromethyl)benzyl]sulfanyl]-1,3,4-oxadiazol-2-yl)-1H-indazole [Saitoh 2009]; 5-([ [5-(2,3-dihydro-1-benzofuran-5-yl)-1,3,4-oxadiazol-2-yl]sulfanyl]methyl)-2-methoxybenzonitrile [Saitoh 2009]; 6-(5-[[4-methoxy-3-(trifluoromethyl)benzyl]sulfanyl]-1,3,4-oxadiazol-2-yl)-1,3-benzothiazole [Saitoh 2009]; 6-(5-[[4-methoxy-3-(trifluoromethyl)benzyl]sulfanyl]-1,3,4-oxadiazol-2-yl)imidazo[1,2-a]pyridine [Saitoh 2009]; 6-(5-[[4-methoxy-3-(trifluoromethyl)benzyl]sulfanyl]-1,3,4-oxadiazol-2-yl)quinoline [Saitoh 2009]
Inhibitors (-) in Homo sapiens: methyl 3-([[5-(2,3-dihydro-1-benzofuran-5-yl)-1,3,4-oxadiazol-2-yl]sulfanyl]methyl)benzoate [Saitoh 2009]; not inhibited by 2-(2,3-dihydro-1-benzofuran-5-yl)-5-[(3-fluorobenzyl)oxy]-1,3,4-oxadiazole [Saitoh 2009]; 3-(1-(2-(1H-imidazol-1-yl)ethyl)-1H-indol-3-yl)-4-(1H-pyrrolo[3,2-b]pyridin-1-yl)-1H-pyrrole-2,5-dione [Ye 2009]; 3-(1-(3-(1H-imidazol-1-yl)propyl)-1H-indol-3-yl)-1-phenyl-4-(1H-pyrrolo[3,2-b]pyridin-1-yl)-1H-pyrrole-2,5-dione [Ye 2009]; 3-(1-(3-(1H-imidazol-1-yl)propyl)-1H-indol-3-yl)-4-(1-methyl-1H-pyrrolo[3,2-b]pyridin-3-yl)-1H-pyrrole-2,5-dione [Ye 2009]; 3-(1-(3-(1H-imidazol-1-yl)propyl)-1H-indol-3-yl)-4-(1H-pyrrolo[3,2-b]pyridin-1-yl)-1H-pyrrole-2,5-dione [Ye 2009]; 3-(1-(3-(dimethylamino)propyl)-1H-indol-3-yl)-4-(1H-pyrrolo[3,2-b]pyridin-1-yl)-1H-pyrrole-2,5-dione [Ye 2009]; 3-(1-(3-(piperidin-1-yl)propyl)-1H-indol-3-yl)-4-(1H-pyrrolo[3,2-b]pyridin-1-yl)-1H-pyrrole-2,5-dione [Ye 2009]; 3-(1-(3-hydroxypropyl)-1H-indol-3-yl)-4-(1-methyl-1H-pyrrolo[3,2-b]pyridin-3-yl)-1H-pyrrole-2,5-dione [Ye 2009]; 3-(1-(3-morpholinopropyl)-1H-indol-3-yl)-4-(1H-pyrrolo[3,2-b]pyridin-1-yl)-1H-pyrrole-2,5-dione [Ye 2009]; 3-(1-(4-(1H-imidazol-1-yl)butyl)-1H-indol-3-yl)-4-(1H-pyrrolo[3,2-b]pyridin-1-yl)-1H-pyrrole-2,5-dione [Ye 2009]; 3-(1-methyl-1H-pyrrolo[3,2-b]pyridin-3-yl)-4-(1-(2-morpholinoethyl)-1H-indol-3-yl)-1H-pyrrole-2,5-dione [Ye 2009]; 3-(1-methyl-1H-pyrrolo[3,2-b]pyridin-3-yl)-4-(1-(3-morpholinopropyl)-1H-indol-3-yl)-1H-pyrrole-2,5-dione [Ye 2009]; 3-(1H-indol-3-yl)-4-(1H-pyrrolo[3,2-b]pyridin-1-yl)-1H-pyrrole-2,5-dione [Ye 2009]; 3-(5-bromo-1-(3-(1H-imidazol-1-yl)propyl)-1H-indol-3-yl)-4-(1H-pyrrolo[3,2-b]pyridin-1-yl)-1H-pyrrole-2,5-dione [Ye 2009]; 3-(5-methoxy-1-(3-(1H-imidazol-1-yl)propyl)-1H-indol-3-yl)-4-(1H-pyrrolo[3,2-b]pyridin-1-yl)-1H-pyrrole-2,5-dione [Ye 2009]; 3-(5-methoxy-1-(3-(dimethylamino)propyl)-1H-indol-3-yl)-4-(1H-pyrrolo[3,2-b]pyridin-1-yl)-1H-pyrrole-2,5-dione [Ye 2009]; 3-(6-bromo-1-(3-(1H-imidazol-1-yl)propyl)-1H-indol-3-yl)-4-(1H-pyrrolo[3,2-b]pyridin-1-yl)-1H-pyrrole-2,5-dione [Ye 2009]; 3-(6-bromo-1-(3-(dimethylamino)propyl)-1H-indol-3-yl)-4-(1H-pyrrolo[3,2-b]pyridin-1-yl)-1H-pyrrole-2,5-dione [Ye 2009]; 3-(6-fluoro-1-(3-(1H-imidazol-1-yl)propyl)-1H-indol-3-yl)-4-(1H-pyrrolo[3,2-b]pyridin-1-yl)-1H-pyrrole-2,5-dione [Ye 2009]; 3-(6-fluoro-1-(3-(dimethylamino)propyl)-1H-indol-3-yl)-4-(1H-pyrrolo[3,2-b]pyridin-1-yl)-1H-pyrrole-2,5-dione [Ye 2009]; GF 109203X [Ye 2009]; Ro 31-8220 [Ye 2009]; staurosporine [Ye 2009, Kim 2009]
Inhibitors (-) in Homo sapiens: LiCl [Song 2009, Wu 2009, Greco 2009, Thompson 2009]; galectin-3 regulates GSK-3beta activity/phosphorylation via the PI3K/AKT pathway [Song 2009]; LiCl (complete inhibition at 2 mM) [Gimenez-Cassina 2009]; SB-415286 (complete inhibition at 0.005 mM) [Gimenez-Cassina 2009]; kenpaullone [Wu 2009]; GSK-3 inhibitor IX [Dobocan 2009]; 1-ethyl-3-(5-phenyl-1H-pyrazolo[3,4-b]pyridin-3-yl)urea [Goodarzi 2009]; 1-methyl-5-phenyl-1H-pyrazolo[3,4-b]pyridin-3-amine [Goodarzi 2009]; 2-(3-ethylpiperazin-1-yl)-N-[6-(3-hydroxyphenyl)-1H-pyrazolo[3,4-b]pyridin-3-yl]acetamide [Goodarzi 2009]; 2-chloro-5-[(2,5-dioxo-4-phenyl-2,5-dihydro-1H-pyrrol-3-yl)amino]benzoic acid [Goodarzi 2009]; 2-chloro-5-[[4-(2-chlorophenyl)-2,5-dioxo-2,5-dihydro-1H-pyrrol-3-yl]amino]benzoic acid [Goodarzi 2009]; 2-chloro-5-[[4-(2-nitrophenyl)-2,5-dioxo-2,5-dihydro-1H-pyrrol-3-yl]amino]benzoic acid [Goodarzi 2009]; 2-chloro-5-[[4-(3-chlorophenyl)-2,5-dioxo-2,5-dihydro-1H-pyrrol-3-yl]amino]benzoic acid [Goodarzi 2009]; 2-chloro-5-[[4-(3-methoxyphenyl)-2,5-dioxo-2,5-dihydro-1H-pyrrol-3-yl]amino]benzoic acid [Goodarzi 2009]; 2-chloro-5-[[4-(3-nitrophenyl)-2,5-dioxo-2,5-dihydro-1H-pyrrol-3-yl]amino]benzoic acid [Goodarzi 2009]; 2-chloro-5-[[4-(4-chlorophenyl)-2,5-dioxo-2,5-dihydro-1H-pyrrol-3-yl]amino]benzoic acid [Goodarzi 2009]; 2-methyl-N-(5-phenyl-1H-pyrazolo[3,4-b]pyridin-3-yl)propanamide [Goodarzi 2009]; 3-(2,3-dihydro-1H-indol-1-yl)-4-(2-methoxyphenyl)-1H-pyrrole-2,5-dione [Goodarzi 2009]; 3-(2,3-dihydro-1H-indol-1-yl)-4-(2-nitrophenyl)-1H-pyrrole-2,5-dione [Goodarzi 2009]; 3-(2,3-dihydro-1H-indol-1-yl)-4-(3-nitrophenyl)-1H-pyrrole-2,5-dione [Goodarzi 2009]; 3-(2,3-dihydro-1H-indol-1-yl)-4-(4-methoxyphenyl)-1H-pyrrole-2,5-dione [Goodarzi 2009]; 3-(2-chlorophenyl)-4-(2,3-dihydro-1H-indol-1-yl)-1H-pyrrole-2,5-dione [Goodarzi 2009]; 3-(2-chlorophenyl)-4-(phenylamino)-1H-pyrrole-2,5-dione [Goodarzi 2009]; 3-(2-chlorophenyl)-4-[(3,5-dichloro-4-hydroxyphenyl)amino]-1H-pyrrole-2,5-dione [Goodarzi 2009]; 3-(2-chlorophenyl)-4-[(3-chlorophenyl)amino]-1H-pyrrole-2,5-dione [Goodarzi 2009]; 3-(2-chlorophenyl)-4-[(3-hydroxyphenyl)amino]-1H-pyrrole-2,5-dione [Goodarzi 2009]; 3-(2-chlorophenyl)-4-[[4-(methylsulfanyl)phenyl]amino]-1H-pyrrole-2,5-dione [Goodarzi 2009]; 3-(2-methoxyphenyl)-4-(phenylamino)-1H-pyrrole-2,5-dione [Goodarzi 2009]; 3-(2-methoxyphenyl)-4-[[4-(methylsulfanyl)phenyl]amino]-1H-pyrrole-2,5-dione [Goodarzi 2009]; 3-(3-chlorophenyl)-4-(2,3-dihydro-1H-indol-1-yl)-1H-pyrrole-2,5-dione [Goodarzi 2009]
Inhibitors (-) in Homo sapiens: 3-(3-chlorophenyl)-4-[(3,5-dichloro-4-hydroxyphenyl)amino]-1H-pyrrole-2,5-dione [Goodarzi 2009]; 3-(3-chlorophenyl)-4-[(3-hydroxyphenyl)amino]-1H-pyrrole-2,5-dione [Goodarzi 2009]; 3-(3-chlorophenyl)-4-[[4-(methylsulfanyl)phenyl]amino]-1H-pyrrole-2,5-dione [Goodarzi 2009]; 3-(3-methoxyphenyl)-4-[[4-(methylsulfanyl)phenyl]amino]-1H-pyrrole-2,5-dione [Goodarzi 2009]; 3-(3-nitrophenyl)-4-(phenylamino)-1H-pyrrole-2,5-dione [Goodarzi 2009]; 3-(4-chlorophenyl)-4-(2,3-dihydro-1H-indol-1-yl)-1H-pyrrole-2,5-dione [Goodarzi 2009]; 3-(4-chlorophenyl)-4-(phenylamino)-1H-pyrrole-2,5-dione [Goodarzi 2009]; 3-(4-chlorophenyl)-4-[(3,5-dichloro-4-hydroxyphenyl)amino]-1H-pyrrole-2,5-dione [Goodarzi 2009]; 3-(4-chlorophenyl)-4-[(3-chlorophenyl)amino]-1H-pyrrole-2,5-dione [Goodarzi 2009]; 3-(4-chlorophenyl)-4-[(3-hydroxyphenyl)amino]-1H-pyrrole-2,5-dione [Goodarzi 2009]; 3-(4-chlorophenyl)-4-[(4-hydroxyphenyl)amino]-1H-pyrrole-2,5-dione [Goodarzi 2009]; 3-(4-chlorophenyl)-4-[methyl(phenyl)amino]-1H-pyrrole-2,5-dione [Goodarzi 2009]; 3-(4-chlorophenyl)-4-[[4-(methylsulfanyl)phenyl]amino]-1H-pyrrole-2,5-dione [Goodarzi 2009]; 3-(4-methoxyphenyl)-4-(phenylamino)-1H-pyrrole-2,5-dione [Goodarzi 2009]; 3-(4-methoxyphenyl)-4-[[4-(methylsulfanyl)phenyl]amino]-1H-pyrrole-2,5-dione [Goodarzi 2009]; 3-benzyl-N-[5-bromo-6-(furan-2-yl)-1H-pyrazolo[3,4-b]pyridin-3-yl]pyrrolidine-1-carboxamide [Goodarzi 2009]; 3-phenyl-4-(phenylamino)-1H-pyrrole-2,5-dione [Goodarzi 2009]; 3-[(2,5-dioxo-4-phenyl-2,5-dihydro-1H-pyrrol-3-yl)amino]benzoic acid [Goodarzi 2009]; 3-[(3,5-dichloro-4-hydroxyphenyl)amino]-4-(2-methoxyphenyl)-1H-pyrrole-2,5-dione [Goodarzi 2009]; 3-[(3,5-dichloro-4-hydroxyphenyl)amino]-4-(2-nitrophenyl)-1H-pyrrole-2,5-dione [Goodarzi 2009]; 3-[(3,5-dichloro-4-hydroxyphenyl)amino]-4-(3-methoxyphenyl)-1H-pyrrole-2,5-dione [Goodarzi 2009]; 3-[(3,5-dichloro-4-hydroxyphenyl)amino]-4-(3-nitrophenyl)-1H-pyrrole-2,5-dione [Goodarzi 2009]; 3-[(3,5-dichloro-4-hydroxyphenyl)amino]-4-(4-methoxyphenyl)-1H-pyrrole-2,5-dione [Goodarzi 2009]; 3-[(3,5-dichloro-4-hydroxyphenyl)amino]-4-(4-nitrophenyl)-1H-pyrrole-2,5-dione [Goodarzi 2009]; 3-[(3,5-dichloro-4-hydroxyphenyl)amino]-4-phenyl-1H-pyrrole-2,5-dione [Goodarzi 2009]; 3-[(3-chloro-4-hydroxyphenyl)amino]-4-(2-chlorophenyl)-1H-pyrrole-2,5-dione [Goodarzi 2009]; 3-[(3-chloro-4-hydroxyphenyl)amino]-4-(2-methoxyphenyl)-1H-pyrrole-2,5-dione [Goodarzi 2009]; 3-[(3-chloro-4-hydroxyphenyl)amino]-4-(2-nitrophenyl)-1H-pyrrole-2,5-dione [Goodarzi 2009]

Enzyme: EC 2.7.11.26: tau-protein kinase.

References:
[Song 1995] Song, J.S.; Yang, S.D. tau Protein kinase I/GSK-3b/kinase FA in heparin phosphorylates Tau on Ser199, Thr231, Ser235, Ser262, Ser369, and Ser400 sites phosphorylated in Alzheimer disease brain (1995), J. Protein Chem., 14, 95-105.
[Aoki 2004] Aoki, M.; Yokota, T.; Sugiura, I.; Sasaki, C.; Hasegawa, T.; Okumura, C.; Ishiguro, K.; Kohno, T.; Sugio, S.; Matsuzaki, T. Structural insight into nucleotide recognition in tau-protein kinase I/glycogen synthase kinase 3 beta (2004), Acta Crystallogr. Sect. D, 60, 439-446.
[Cho 2003] Cho, J.H.; Johnson, G.V. Glycogen synthase kinase 3beta phosphorylates tau at both primed and unprimed sites. Differential impact on microtubule binding (2003), J. Biol. Chem., 278, 187-193.
[Hamdane 2003] Hamdane, M.; Sambo, A.V.; Delobel, P.; Begard, S.; Violleau, A.; Delacourte, A.; Bertrand, P.; Benavides, J.; Buee, L. Mitotic-like tau phosphorylation by p25-Cdk5 kinase complex (2003), J. Biol. Chem., 278, 34026-34034.
[Hernandez 2004] Hernandez, F.; Perez, M.; Lucas, J.J.; Mata, A.M.; Bhat, R.; Avila, J. Glycogen synthase kinase-3 plays a crucial role in tau exon 10 splicing and intranuclear distribution of SC35. Implications for Alzheimer's disease (2004), J. Biol. Chem., 279, 3801-3806.
[Cho 2004] Cho, J.H.; Johnson, G.V. Glycogen synthase kinase 3 beta induces caspase-cleaved tau aggregation in situ (2004), J. Biol. Chem., 279, 54716-54723.
[Stoothoff 2005] Stoothoff, W.H.; Cho, J.H.; McDonald, R.P.; Johnson, G.V. FRAT-2 preferentially increases glycogen synthase kinase 3 beta-mediated phosphorylation of primed sites, which results in enhanced tau phosphorylation (2005), J. Biol. Chem., 280, 270-276.
[Zhang 2006] Zhang, Y.; Li, H.L.; Wang, D.L.; Liu, S.J.; Wang, J.Z. A transitory activation of protein kinase-A induces a sustained tau hyperphosphorylation at multiple sites in N2a cells-imply a new mechanism in Alzheimer pathology (2006), J. Neural Transm., 2, 1-11.
[Ma 2006] Ma, Q.L.; Lim, G.P.; Harris-White, M.E.; Yang, F.; Ambegaokar, S.S.; Ubeda, O.J.; Glabe, C.G.; Teter, B.; Frautschy, S.A.; Cole, G.M. Antibodies against beta-amyloid reduce abeta oligomers, glycogen synthase kinase-3beta activation and tau phosphorylation in vivo and in vitro (2006), J. Neurosci. Res., 83, 374-384.
[Lambourne 2005] Lambourne, S.L.; Sellers, L.A.; Bush, T.G.; Choudhury, S.K.; Emson, P.C.; Suh, Y.H.; Wilkinson, L.S. Increased tau phosphorylation on mitogen-activated protein kinase consensus sites and cognitive decline in transgenic models for Alzheimer's disease and FTDP-17: evidence for distinct molecular processes underlying tau abnormalities (2005), Mol. Cell. Biol., 25, 278-293.
[Chun 2004] Chun, J.; Kwon, T.; Lee, E.J.; Kim, C.H.; Han, Y.S.; Hong, S.K.; Hyun, S.; Kang, S.S. 14-3-3 Protein mediates phosphorylation of microtubule-associated protein tau by serum- and glucocorticoid-induced protein kinase 1 (2004), Mol. Cells, 18, 360-368.
[Hanger 2007] Hanger, D.P.; Byers, H.L.; Wray, S.; Leung, K.Y.; Saxton, M.J.; Seereeram, A.; Reynolds, C.H.; Ward, M.A.; Anderton, B.H. Novel phosphorylation sites in tau from Alzheimer brain support a role for casein kinase 1 in disease pathogenesis (2007), J. Biol. Chem., 282, 23645-23654.
[Sato 2006] Sato, S.; Cerny, R.L.; Buescher, J.L.; Ikezu, T. Tau-tubulin kinase 1 (TTBK1), a neuron-specific tau kinase candidate, is involved in tau phosphorylation and aggregation (2006), J. Neurochem., 98, 1573-1584.
[Lebouvier 2008] Lebouvier, T.; Scales, T.M.; Hanger, D.P.; Geahlen, R.L.; Lardeux, B.; Reynolds, C.H.; Anderton, B.H.; Derkinderen, P. The microtubule-associated protein tau is phosphorylated by Syk (2008), Biochim. Biophys. Acta, 1783, 188-192.
[Kotliarova 2008] Kotliarova, S.; Pastorino, S.; Kovell, L.C.; Kotliarov, Y.; Song, H.; Zhang, W.; Bailey, R.; Maric, D.; Zenklusen, J.C.; Lee, J.; Fine, H.A. Glycogen synthase kinase-3 inhibition induces glioma cell death through c-MYC, nuclear factor-kappaB, and glucose regulation (2008), Cancer Res., 68, 6643-6651.
[Yamauchi 2010] Yamauchi, K.; Kurosaka, A. Expression and function of glycogen synthase kinase-3 in human hair follicles (2010), Arch. Dermatol. Res., 302, 263-270.
[Boom 2009] Boom, A.; Authelet, M.; Dedecker, R.; Frederick, C.; Van Heurck, R.; Daubie, V.; Leroy, K.; Pochet, R.; Brion, J.P. Bimodal modulation of tau protein phosphorylation and conformation by extracellular Zn2+ in human-tau transfected cells (2009), Biochim. Biophys. Acta, 1793, 1058-1067.
[Kang 2009] Kang, N.S.; Lee, G.N.; Kim, C.H.; Bae, M.A.; Kim, I.; Cho, Y.S. Identification of small molecules that inhibit GSK-3beta through virtual screening (2009), Bioorg. Med. Chem. Lett., 19, 533-537.
[Saitoh 2009] Saitoh, M.; Kunitomo, J.; Kimura, E.; Hayase, Y.; Kobayashi, H.; Uchiyama, N.; Kawamoto, T.; Tanaka, T.; Mol, C.D.; Dougan, D.R.; Textor, G.S.; Snell, G.P.; Itoh, F. Design, synthesis and structure-activity relationships of 1,3,4-oxadiazole derivatives as novel inhibitors of glycogen synthase kinase-3beta (2009), Bioorg. Med. Chem., 17, 2017-2029.
[Ye 2009] Ye, Q.; Xu, G.; Lv, D.; Cheng, Z.; Li, J.; Hu, Y. Synthesis and biological evaluation of novel 4-azaindolyl-indolyl-maleimides as glycogen synthase kinase-3beta (GSK-3beta) inhibitors (2009), Bioorg. Med. Chem., 17, 4302-4312.
[Song 2009] Song, S.; Mazurek, N.; Liu, C.; Sun, Y.; Ding, Q.Q.; Liu, K.; Hung, M.C.; Bresalier, R.S. Galectin-3 mediates nuclear beta-catenin accumulation and Wnt signaling in human colon cancer cells by regulation of glycogen synthase kinase-3beta activity (2009), Cancer Res., 69, 1343-1349.
[Koh 2009] Koh, S.H.; Kim, S.H.; Kim, H.T. Role of glycogen synthase kinase-3 in L-DOPA-induced neurotoxicity (2009), Expert. Opin. Drug Metab. Toxicol., 5, 1359-1368.
[Gimenez-Cassina 2009] Gimenez-Cassina, A.; Lim, F.; Cerrato, T.; Palomo, G.M.; Diaz-Nido, J. Mitochondrial hexokinase II promotes neuronal survival and acts downstream of glycogen synthase kinase-3 (2009), J. Biol. Chem., 284, 3001-3011.
[Wu 2009] Wu, C.H.; Yeh, S.H.; Tsay, Y.G.; Shieh, Y.H.; Kao, C.L.; Chen, Y.S.; Wang, S.H.; Kuo, T.J.; Chen, D.S.; Chen, P.J. Glycogen synthase kinase-3 regulates the phosphorylation of severe acute respiratory syndrome coronavirus nucleocapsid protein and viral replication (2009), J. Biol. Chem., 284, 5229-5239.
[Dobocan 2009] Dobocan, M.C.; Sadvakassova, G.; Congote, L.F. Chaperonin 10 as an endothelial-derived differentiation factor: role of glycogen synthase kinase-3 (2009), J. Cell. Physiol., 219, 470-476.
[Goodarzi 2009] Goodarzi, M.; Freitas, M.P.; Jensen, R. Feature selection and linear/nonlinear regression methods for the accurate prediction of glycogen synthase kinase-3beta inhibitory activities (2009), J. Chem. Inf. Model., 49, 824-832.
[Chan 2009] Chan, M.M.; Cheung, B.K.; Li, J.C.; Chan, L.L.; Lau, A.S. A role for glycogen synthase kinase-3 in antagonizing mycobacterial immune evasion by negatively regulating IL-10 induction (2009), J. Leukoc. Biol., 86, 283-291.
[Kim 2009] Kim, K.H.; Gaisina, I.; Gallier, F.; Holzle, D.; Blond, S.Y.; Mesecar, A.; Kozikowski, A.P. Use of molecular modeling, docking, and 3D-QSAR studies for the determination of the binding mode of benzofuran-3-yl-(indol-3-yl)maleimides as GSK-3beta inhibitors (2009), J. Mol. Model., 15, 1463-1479.
[van Eersel 2009] van Eersel, J.; Bi, M.; Ke, Y.D.; Hodges, J.R.; Xuereb, J.H.; Gregory, G.C.; Halliday, G.M.; Goetz, J.; Kril, J.J.; Ittner, L.M. Phosphorylation of soluble tau differs in Picks disease and Alzheimers disease brains (2009), J. Neural Transm., 116, 1243-1251.
[Castano 2010] Castano, Z.; Gordon-Weeks, P.R.; Kypta, R.M. The neuron-specific isoform of GSK-3beta is required for axon growth (2010), J. Neurochem., 113, 117-130.
[LaPointe 2009] LaPointe, N.E.; Morfini, G.; Pigino, G.; Gaisina, I.N.; Kozikowski, A.P.; Binder, L.I.; Brady, S.T. The amino terminus of tau inhibits kinesin-dependent axonal transport: implications for filament toxicity (2009), J. Neurosci. Res., 87, 440-451.
[Miura 2009b] Miura, T.; Nishihara, M.; Miki, T. Drug development targeting the glycogen synthase kinase-3beta (GSK-3beta)-mediated signal transduction pathway: role of GSK-3beta in myocardial protection against ischemia/reperfusion injury (2009), J. Pharmacol. Sci., 109, 162-167.
[Osakada 2009] Osakada, F.; Takahashi, M. Drug development targeting the glycogen synthase kinase-3beta (GSK-3beta)-mediated signal transduction pathway: targeting the Wnt pathway and transplantation therapy as strategies for retinal repair (2009), J. Pharmacol. Sci., 109, 168-173.
[Takahashi-Yanaga 2009] Takahashi-Yanaga, F.; Sasaguri, T. Drug development targeting the glycogen synthase kinase-3beta (GSK-3beta)-mediated signal transduction pathway: Inhibitors of the Wnt/beta-catenin signaling pathway as novel anticancer drugs (2009), J. Pharmacol. Sci., 109, 179-183.
[Jahnke 2009] Jahnke, H.G.; Rothermel, A.; Sternberger, I.; Mack, T.G.; Kurz, R.G.; Paenke, O.; Striggow, F.; Robitzki, A.A. An impedimetric microelectrode-based array sensor for label-free detection of tau hyperphosphorylation in human cells (2009), Lab Chip, 9, 1422-1428.
[Voss 2009] Voss, K.; Gamblin, T.C. GSK-3beta phosphorylation of functionally distinct tau isoforms has differential, but mild effects (2009), Mol. Neurodegener., 4, 18.
[Manceur 2009] Manceur, A.P.; Driscoll, B.D.; Sun, W.; Audet, J. Selective enhancement of the uptake and bioactivity of a TAT-conjugated peptide inhibitor of glycogen synthase kinase-3 (2009), Mol. Ther., 17, 500-507.
[Greco 2009] Greco, S.J.; Sarkar, S.; Casadesus, G.; Zhu, X.; Smith, M.A.; Ashford, J.W.; Johnston, J.M.; Tezapsidis, N. Leptin inhibits glycogen synthase kinase-3beta to prevent tau phosphorylation in neuronal cells (2009), Neurosci. Lett., 455, 191-194.
[Santo 2010] Santo, L.; Vallet, S.; Hideshima, T.; Cirstea, D.; Ikeda, H.; Pozzi, S.; Patel, K.; Okawa, Y.; Gorgun, G.; Perrone, G.; Calabrese, E.; Yule, M.; Squires, M.; Ladetto, M.; Boccadoro, M.; Richardson, P.G.; Munshi, N.C.; Anderson, K.C.; Raje, N. AT7519, a novel small molecule multi-cyclin-dependent kinase inhibitor, induces apoptosis in multiple myeloma via GSK-3beta activation and RNA polymerase II inhibition (2010), Oncogene, 29, 2325-2336.
[Thompson 2009] Thompson, A.J.; Williamson, R.; Schofield, E.; Stephenson, J.; Hanger, D.; Anderton, B. Quantitation of glycogen synthase kinase-3 sensitive proteins in neuronal membrane rafts (2009), Proteomics, 9, 3022-3035.
[Nehme 2015] Nehme, H.; Chantepie, S.; Defert, J.; Morin, P.; Papy-Garcia, D.; Nehme, R. New methods based on capillary electrophoresis for in vitro evaluation of protein tau phosphorylation by glycogen synthase kinase 3-beta (2015), Anal. Bioanal. Chem., 407, 2821-2828.
[Ye 2013] Ye, Q.; Li, M.; Zhou, Y.B.; Cao, J.Y.; Xu, L.; Li, Y.J.; Han, L.; Gao, J.R.; Hu, Y.Z.; Li, J. Design, synthesis, and evaluation of 3-aryl-4-pyrrolyl-maleimides as glycogen synthase kinase-3beta inhibitors (2013), Arch. Pharm., 346, 349-358.
[Saeki 2011] Saeki, K.; Machida, M.; Kinoshita, Y.; Takasawa, R.; Tanuma, S. Glycogen synthase kinase-3beta2 has lower phosphorylation activity to tau than glycogen synthase kinase-3beta1 (2011), Biol. Pharm. Bull., 34, 146-149.
[Liao 2015] Liao, J.C.; Yang, T.T.; Weng, R.R.; Kuo, C.T.; Chang, C.W. TTBK2: a tau protein kinase beyond tau phosphorylation (2015), BioMed Res. Int., 2015, 575170.
[Lund 2012] Lund, H.; Cowburn, R.F.; Gustafsson, E.; Stroemberg, K.; Svensson, A.; Dahllund, L.; Malinowsky, D.; Sunnemark, D. Tau-tubulin kinase 1 expression, phosphorylation and co-localization with phospho-Ser422 tau in the Alzheimers disease brain (2012), Brain Pathol., 23, 378-389.
[Xu 2010] Xu, J.; Sato, S.; Okuyama, S.; Swan, R.J.; Jacobsen, M.T.; Strunk, E.; Ikezu, T. Tau-tubulin kinase 1 enhances prefibrillar tau aggregation and motor neuron degeneration in P301L FTDP-17 tau-mutant mice (2010), FASEB J., 24, 2904-2915.
[Hanger 2011] Hanger, D.P.; Noble, W. Functional implications of glycogen synthase kinase-3-mediated tau phosphorylation (2011), Int. J. Alzheimers Dis., 2011, 352805.
[Kumar Dasappa 2013] Kumar Dasappa, J.; Nagendra, H.G. Preferential selectivity of inhibitors with human tau protein kinase gsk3beta elucidates their potential roles for off-target Alzheimers therapy (2013), Int. J. Alzheimers Dis., 2013, 809386.
[Buescher 2010] Buescher, J.L.; Phiel, C.J. A noncatalytic domain of glycogen synthase kinase-3 (GSK-3) is essential for activity (2010), J. Biol. Chem., 285, 7957-7963.
[Soutar 2010] Soutar, M.P.; Kim, W.Y.; Williamson, R.; Peggie, M.; Hastie, C.J.; McLauchlan, H.; Snider, W.D.; Gordon-Weeks, P.R.; Sutherland, C. Evidence that glycogen synthase kinase-3 isoforms have distinct substrate preference in the brain (2010), J. Neurochem., 115, 974-983.
[Ranganadha Reddy 2014] Ranganadha Reddy, A.; Venkateswarulu, T.; John Babu, D.; Shyamala Devi, N. Homology modeling, simulation and docking studies of Tau-protein kinase (2014), Res. J. Pharm. Technol., 7, 376-388.
[Jiang 2015] Jiang, J.; Wang, Z.H.; Qu, M.; Gao, D.; Liu, X.P.; Zhu, L.Q.; Wang, J.Z. Stimulation of EphB2 attenuates tau phosphorylation through PI3K/Akt-mediated inactivation of glycogen synthase kinase-3beta (2015), Sci. Rep., 5, 11765.
[Ikezu 2020] Ikezu, S.; Ingraham Dixie, K.L.; Koro, L.; Watanabe, T.; Kaibuchi, K.; Ikezu, T. Tau-tubulin kinase 1 and amyloid-beta peptide induce phosphorylation of collapsin response mediator protein-2 and enhance neurite degeneration in Alzheimer disease mouse models (2020), Acta Neuropathol. Commun., 8, 12 .
[Bao 2021] Bao, C.; Bajrami, B.; Marcotte, D.J.; Chodaparambil, J.V.; Kerns, H.M.; Henderson, J.; Wei, R.; Gao, B.; Dillon, G.M. Mechanisms of regulation and diverse activities of tau-tubulin kinase (TTBK) isoforms (2021), Cell. Mol. Neurobiol., 41, 669-685 .
[Bernatik 2020] Bernatik, O.; Pejskova, P.; Vyslouzil, D.; Hanakova, K.; Zdrahal, Z.; Cajanek, L. Phosphorylation of multiple proteins involved in ciliogenesis by tau tubulin kinase 2 (2020), Mol. Biol. Cell, 31, 1032-1046 .